Caption: . Schematic representation of Wnt/β-catenin signaling involved in the regulation of the estrogen-inhibited epithelial-mesenchymal transition (EMT) process in fibrosis endometrium.
Paper: Estrogen attenuates TGF-β1-induced EMT in intrauterine adhesion by activating Wnt/β-catenin signaling pathway. Jia Cao, et al. Braz J Med Biol Res. 2020;53(8):e9794. PMC7346761, F8
Pathway figure: Estrogen attenuates TGFB1-induced EMT in intrauterine adhesion by activating Wnt/Beta-catenin signaling pathway
